Class: enzyme

Ligands:
- Approved drug: raloxifene (inhibitor, inhibition; pIC50 7.3; human)

Target: aldehyde oxidase 1
Family: Aldehyde oxidase
Genes: human AOX1; mouse Aox1; rat Aox1